Organism: Pseudomonas paraeruginosa (strain DSM 24068 / PA7) (Pseudomonas aeruginosa (strain PA7))

Sub-pathway: L-kynurenine from L-tryptophan
Step 2 of 2: Kynurenine formamidase, gene kynB (PSPA7_3206), UniProt A6V681, EC 3.5.1.9
  N-formyl-L-kynurenine + H2O = L-kynurenine + formate + H(+) [RHEA:13009]
  Cofactors: Zn(2+)
  Evidence for the pathway: by sequence model

Pathway: L-tryptophan degradation via kynurenine pathway (amino-acid degradation) in Pseudomonas paraeruginosa (strain DSM 24068 / PA7) (Pseudomonas aeruginosa (strain PA7)).
